Pathway figure: MicroRNA global profiling in cystic fibrosis cell lines reveals dysregulated pathways related with inflammation, cancer, growth, glucose and lipid metabolism, and fertility: an exploratory study
Paper: MicroRNA global profiling in cystic fibrosis cell lines reveals dysregulated pathways related with inflammation, cancer, growth, glucose and lipid metabolism, and fertility: an exploratory study. Cecilia Catellani, et al. Acta Biomed. 2022;93(3):e2022133. PMC9335447, F5
Possible Homo sapiens genes, matched automatically to the figure's text: FECH, ACE, ME1, EGFR, NIN, PNP

Caption: Protein-Protein interaction network. The proteins encoded by the validated target genes of the selected up- and down-regulated microRNAs were used as input in STRING software (https://string-db.org). Proteins are represented with nodes and the physical direct interactions with continuous lines. Line thickness indicates the strength of association amongst individual partners. The colour present in some nodes indicates the pathway in which the protein is involved. Endocrine resistance refers uniquely to endocrine resistance within specific treatments for cancer based on the data contained in the database.
